Pathway figure: The ethylene biosynthetic pathway and ACC conjugation process
Paper: Ethylene and 1-Aminocyclopropane-1-carboxylate (ACC) in Plant–Bacterial Interactions. Francisco X. Nascimento, et al. Front Plant Sci. 2018;9:114. PMC5827301, FIGURE 1
Text mining of the figure suggests these Homo sapiens genes: ACACB, ACACA

Caption: The ethylene biosynthetic pathway and ACC conjugation process. In this pathway methionine is converted to S-adenosyl methionine (SAM) by the enzyme SAM synthase. SAM is converted to ACC (1-aminocyclopropane-1-carboxylate) and 5-methylthioadenosine (MTA), by the enzyme ACC synthase. MTA is reconverted to methionine by a series of biochemical reactions, described as the Yang cycle. The enzyme ACC oxidase catalyzes the conversion of ACC to ET. In addition, ACC can be conjugated to M-ACC (Malonyl-ACC), G-ACC (γ-glutamyl-ACC) or JA-ACC (Jasmonoyl-ACC) by the action of the enzymes ACC-malonyl transferase, γ-glutamyl-transpeptidase and Jasmonic acid resistance 1, respectively.
